hanpo-GEM: Reactions with no subsystem (part 8 of 8)
Organism: Ogataea polymorpha
1245 reactions and 360 genes.

reaction | equation | compartment | EC | gene rule | PMID
r_4209: Glutathione S-transferase omega-like 2 (EC 2.5.1.18) (Extracellular mutant protein 4) (Glutathione-dependent dehydroascorbate reductase) (EC 1.8.5.1) | 2 glutathione + dehydroascorbate ⇌ glutathione disulfide + ascorbate | peroxisome | 2.5.1.18, 1.8.5.1 | Hanpo2_45417 | -
r_4220: 4-nitrophenyl phosphate phosphohydrolase | H2O + 4-nitrophenyl phosphate ⇌ H+ + phosphate + 4-nitrophenol | cytoplasm | 3.1.3.41 | Hanpo2_99184 | -
r_4221: D-Iditol:NAD+ 2-oxidoreductase | NAD + L-iditol ⇌ H+ + L-sorbose + NADH | cytoplasm | 1.1.1.14 | Hanpo2_103565 or Hanpo2_23093 | -
r_4224: Sodium transport ATPase 5 (EC 3.6.3.7) | ATP [cytoplasm] + H2O [cytoplasm] + sodium [cytoplasm] → ADP [cytoplasm] + H+ [cytoplasm] + phosphate [cytoplasm] + sodium [extracellular] | several | 3.6.3.7 | Hanpo2_16553 | -
r_4225: Broad-range acid phosphatase DET1 (EC 3.1.3.-) (Decreased ergosterol transport protein 1) | ATP [cytoplasm] + H2O [cytoplasm] + sterols [extracellular] ⇌ ADP [cytoplasm] + H+ [cytoplasm] + phosphate [cytoplasm] + sterols [cytoplasm] | several | 3.1.3.- | Hanpo2_15055 or Hanpo2_16682 or OLD_rhto_RHTO_01377 | -
r_4227: 2-phenylacetamide amidohydrolase | H2O + 2-Phenylacetamide ⇌ ammonium + phenylacetic acid | cytoplasm | 3.5.1.4 | Hanpo2_10662 | -
r_4228: Indole-3-acetamide amidohydrolase | H2O + (Indol-3-yl)acetamide ⇌ ammonium + indole-3-acetate | cytoplasm | 3.5.1.4 | Hanpo2_10662 | -
r_4229: Monocarboxylic acid amide amidohydrolase | H2O + Monocarboxylic acid amide ⇌ ammonium + Carboxylate | cytoplasm | 3.5.1.4 | Hanpo2_10662 | -
r_4230: Probable amidase (EC 3.5.1.4) | ammonium + Acrylic acid ⇌ H2O + Acrylamide | cytoplasm | 3.5.1.4 | Hanpo2_10662 | -
r_4231: Acylamide aminohydrolase | H2O + Benzamide ⇌ ammonium + Benzoate | cytoplasm | 3.5.1.4 | Hanpo2_10662 | -
r_4232: ATP:D-Gluconate 6-phosphotransferase | ATP + D-gluconate → 6-phospho-D-gluconate + ADP + H+ | cytoplasm | 2.7.1.12 | Hanpo2_93227 | -
r_4234: Phosphatidylinositol N-acetylglucosaminyltransferase subunit GPI19 (GPI-GlcNAc transferase complex subunit GPI19) (GPI-GnT subunit GPI19) (EC 2.4.1.198) | UDP-N-acetyl-alpha-D-glucosamine + 1-phosphatidyl-1D-myo-inositol ⇌ H+ + UDP + G00143 | endoplasmic reticulum | 2.4.1.198 | OLD_sce_YDR437W and OLD_sce_YGR216C and OLD_sce_YNL038W and OLD_sce_YPL076W and Hanpo2_81583 and OLD_sce_YPL096C-A | -
r_4237: Calcium-transporting ATPase 2 (EC 3.6.3.8) (Vacuolar Ca(2+)-ATPase) | H2O [vacuole] + Ca(2+) [cytoplasm] + ATP [vacuole] → H+ [vacuole] + phosphate [vacuole] + Ca(2+) [vacuole] + ADP [vacuole] | several | 3.6.3.8 | Hanpo2_16732 | -
r_4238: Calcium-transporting ATPase 2 (EC 3.6.3.8) (Vacuolar Ca(2+)-ATPase) | H2O [cytoplasm] + Ca(2+) [cytoplasm] + ATP [vacuole] → H+ [vacuole] + phosphate [vacuole] + Ca(2+) [vacuole] + ADP [vacuole] | several | 3.6.3.8 | Hanpo2_17380 | -
r_4243: Alpha-1,3/1,6-mannosyltransferase ALG2 (EC 2.4.1.132) (EC 2.4.1.257) (Asparagine-linked glycosylation protein 2) (GDP-Man:Man(1)GlcNAc(2)-PP-Dol alpha-1,3-mannosyltransferase) (GDP-Man:Man(1)GlcNAc(2)-PP-dolichol mannosyltransferase) (GDP-Man:Man(2)GlcNAc(2)-PP-Dol alpha-1,6-mannosyltransferase) | GDP-alpha-D-mannose + G00003 ⇌ H+ + GDP + G00004 | endoplasmic reticulum | 2.4.1.132, 2.4.1.257 | Hanpo2_95542 | -
r_4244: GDP-D-mannose:D-Man-alpha-(1->3)-D-Man-beta-(1->4)-D-GlcNAc-beta-(1->4)-D-GlcNAc-diphosphodolichol alpha-6-mannosyltransferase | GDP-alpha-D-mannose + G00004 ⇌ H+ + GDP + G00005 | endoplasmic reticulum | 2.4.1.132, 2.4.1.257 | Hanpo2_95542 | -
r_4310: GDP-mannose:glycolipid 1,2-alpha-D-mannosyltransferase | 2 GDP-alpha-D-mannose + G00005 ⇌ 2 H+ + 2 GDP + G10526 | endoplasmic reticulum | 2.4.1.131 | Hanpo2_103274 | -
r_4311: GDP-mannose:glycolipid 1,2-alpha-D-mannosyltransferase | 2 GDP-alpha-D-mannose + G10526 ⇌ 2 H+ + 2 GDP + G00006 | endoplasmic reticulum | 2.4.1.131 | Hanpo2_103274 | -
r_4245: 2-O-(6-phospho-alpha-D-mannosyl)-D-glycerate 6-phosphomannohydrolase | H2O + 2-O-(6-phospho-alpha-D-mannosyl)-D-glycerate → D-mannose 6-phosphate + D-Glycerate | vacuole | 3.2.1.24 | Hanpo2_101342 | -
r_4246: Alpha-mannosidase (EC 3.2.1.24) (Alpha-D-mannoside mannohydrolase) | H2O + alpha-D-mannoside → alpha-D-mannopyranose + non glycosylated sugar acceptor | vacuole | 3.2.1.24 | Hanpo2_101342 | -
r_4249: O3-acetyl-L-serine:hydrogen-sulfide 2-amino-2-carboxyethyltransferase; O3-acetyl-L-serine acetate-lyase (adding hydrogen sulfide) | O-acetyl-L-serine + hydrogen sulfide ⇌ acetate + L-cysteine | mitochondrion | 2.5.1.47 | Hanpo2_103496 or Hanpo2_17044 or Hanpo2_23954 | -
r_4173: L-cysteine:sulfur-acceptor sulfurtransferase | (sulfur carrier)-H + L-cysteine ⇌ L-alanine + (sulfur carrier)-SH | mitochondrion | 2.8.1.7 | Hanpo2_17430 | -
r_4265: nucleoside-triphosphate diphosphohydrolase | H2O + ribonucleoside 5'-triphosphate → diphosphate + H+ + ribonucleoside 5'-phosphate | cytoplasm | 3.6.1.9 | Hanpo2_82677 | -
r_4266: Inosine triphosphate pyrophosphatase (ITPase) (Inosine triphosphatase) (EC 3.6.1.9) (Hydroxylaminopurine sensitivity protein 1) (Non-canonical purine NTP pyrophosphatase) (Non-standard purine NTP pyrophosphatase) (Nucleoside-triphosphate diphosphatase) (Nucleoside-triphosphate pyrophosphatase) (NTPase) | dATP + H2O → dAMP + diphosphate + H+ | cytoplasm | 3.6.1.9 | Hanpo2_82677 | -
r_4267: 2'-Deoxyguanosine 5'-triphosphate diphosphohydrolase | dGTP + H2O → dGMP + diphosphate + H+ | cytoplasm | 3.6.1.9 | Hanpo2_82677 | -
r_4268: dTTP diphosphohydrolase | dTTP + H2O → diphosphate + dTMP + H+ | cytoplasm | 3.6.1.9 | Hanpo2_82677 | -
r_4269: Inosine triphosphate pyrophosphatase (ITPase) (Inosine triphosphatase) (EC 3.6.1.9) (Hydroxylaminopurine sensitivity protein 1) (Non-canonical purine NTP pyrophosphatase) (Non-standard purine NTP pyrophosphatase) (Nucleoside-triphosphate diphosphatase) (Nucleoside-triphosphate pyrophosphatase) (NTPase) | H2O + 2'-deoxyribonucleoside 5'-triphosphate ⇌ diphosphate + H+ + 2'-deoxyribonucleoside 5'-phosphate | cytoplasm | 3.6.1.9 | Hanpo2_82677 | -
r_4270: superoxide:superoxide oxidoreductase | 2 H+ + 2 superoxide ⇌ hydrogen peroxide + oxygen | cytoplasm | 1.15.1.1 | Hanpo2_15662 | -
r_4278: diphthine:ammonia ligase (AMP-forming) | ammonium + ATP + Peptide diphthine → AMP + diphosphate + H+ + Peptide diphthamide | cytoplasm | 6.3.1.14 | Hanpo2_94920 | -
r_4279: 8-oxo-dGTP diphosphohydrolase | H+ + H2O + 8-oxo-dGTP ⇌ diphosphate + 8-oxo-dGMP | peroxisome | 3.6.1.55 | Hanpo2_13838 | -
r_4282: ATP:D-fructose-6-phosphate 2-phosphotransferase | ATP + beta-D-Fructose 6-phosphate → ADP + beta-D-fructose 2,6-bisphosphate + H+ | cytoplasm | 2.7.1.105, 3.1.3.46 | Hanpo2_15957 | -
r_4288: alpha-D-Glucose 6-phosphate ketol-isomerase | alpha-D-Glucose 6-phosphate ⇌ beta-D-Glucose 6-phosphate | cytoplasm | 5.1.3.15 | Hanpo2_83668 | -
r_4291: D-Glyceraldehyde:NAD+ oxidoreductase | D-glyceraldehyde + H2O + NAD ⇌ 2 H+ + NADH + D-Glycerate | cytoplasm | 1.2.1.3 | Hanpo2_98060 | -
r_4294: Indole-3-acetaldehyde:NAD+ oxidoreductase | H2O + indol-3-ylacetaldehyde + NAD → 2 H+ + indole-3-acetate + NADH | cytoplasm | 1.2.1.3 | Hanpo2_98060 | -
r_4295: 2-Propyn-1-al:NAD+ oxidoreductase | H2O + NAD + 2-Propynal ⇌ 2 H+ + NADH + Propynoate | cytoplasm | 1.2.1.3 | Hanpo2_98060 | -
r_4296: D-Glucuronolactone:NAD+ oxidoreductase | 2 H2O + NAD + D-Glucuronolactone ⇌ 3 H+ + NADH + D-Glucarate | cytoplasm | 1.2.1.3 | Hanpo2_98060 | -
r_4297: 4-Trimethylammoniobutanal:NAD+ 1-oxidoreductase; 4-Trimethylammoniobutanal:NAD+ oxidoreductase | H2O + NAD + 4-Trimethylammoniobutanal ⇌ H+ + NADH + 4-Trimethylammoniobutanoate | cytoplasm | 1.2.1.3 | Hanpo2_98060 | -
r_4298: (S)-Methylmalonate semialdehyde:NAD+ oxidoreductase | H2O + NAD + (S)-Methylmalonate semialdehyde ⇌ 2 H+ + NADH + Methylmalonate | cytoplasm | 1.2.1.3 | Hanpo2_98060 | -
r_4299: Imidazole acetaldehyde:NAD+ oxidoreductase | H2O + NAD + Imidazole-4-acetaldehyde ⇌ H+ + NADH + Imidazole-4-acetate | cytoplasm | 1.2.1.3 | Hanpo2_98060 | -
r_4300: 3alpha,7alpha-Dihydroxy-5beta-cholestan-26-al:NAD+ oxidoreductase | H2O + NAD + 3alpha,7alpha-Dihydroxy-5beta-cholestan-26-al ⇌ 2 H+ + NADH + 3alpha,7alpha-Dihydroxy-5beta-cholestanate | cytoplasm | 1.2.1.3 | Hanpo2_98060 | -
r_4301: 5-Hydroxyindoleacetaldehyde:NAD+ oxidoreductase | H2O + NAD + 5-Hydroxyindoleacetaldehyde ⇌ H+ + NADH + 5-Hydroxyindoleacetate | cytoplasm | 1.2.1.3 | Hanpo2_98060 | -
r_4302: N4-Acetylaminobutanal:NAD+ oxidoreductase | H2O + NAD + N4-Acetylaminobutanal ⇌ 2 H+ + NADH + 4-Acetamidobutanoate | cytoplasm | 1.2.1.3 | Hanpo2_98060 | -
r_4303: Fatty aldehyde dehydrogenase HFD1 (EC 1.2.1.3) | H2O + trans-3-Chloroallyl aldehyde ⇌ 2 H+ + trans-3-Chloroacrylic acid | cytoplasm | 1.2.1.3 | Hanpo2_98060 | -
r_4304: Fatty aldehyde dehydrogenase HFD1 (EC 1.2.1.3) | H2O + cis-3-Chloroallyl aldehyde ⇌ 2 H+ + cis-3-Chloroacrylic acid | cytoplasm | 1.2.1.3 | Hanpo2_98060 | -
r_4305: Chloroacetaldehyde:NAD+ oxidoreductase | H2O + NAD + Chloroacetaldehyde ⇌ H+ + NADH + Chloroacetic acid | cytoplasm | 1.2.1.3 | Hanpo2_98060 | -
r_4306: Aldehyde:NAD+ oxidoreductase | H2O + NAD + Perillyl aldehyde ⇌ H+ + NADH + Perillic acid | cytoplasm | 1.2.1.3 | Hanpo2_98060 | -
r_4307: farnesal:NAD+ oxidoreductase | H2O + NAD + 2-trans,6-trans-Farnesal ⇌ H+ + NADH + Farnesoic acid | cytoplasm | 1.2.1.3 | Hanpo2_98060 | -
r_4308: Probable phospholipid-transporting ATPase DNF3 (EC 3.6.3.1) (Aminophospholipid translocase) (APT) (Phospholipid translocase) (PLT) | H2O [endoplasmic reticulum membrane] + ATP [endoplasmic reticulum membrane] + phospholipid [endoplasmic reticulum membrane] → H+ [endoplasmic reticulum membrane] + phosphate [endoplasmic reticulum membrane] + phospholipid [Golgi membrane] + ADP [endoplasmic reticulum membrane] | several | 3.6.3.1 | Hanpo2_17000 or Hanpo2_75314 | -
r_4309: Putative esterase YMR210W (EC 3.1.1.-) | H2O + 1-oleoyl-sn-glycerol → glycerol + H+ + oleate | cytoplasm | 3.1.1.- | Hanpo2_24790 | -
r_4315: Glycolate:NAD+ oxidoreductase | NAD + glycolate ⇌ glyoxylate + H+ + NADH | cytoplasm | 1.1.1.26 | Hanpo2_16510 | -
r_4317: sucrose glucohydrolase | H2O + sucrose ⇌ D-fructose + D-glucose | cytoplasm | 3.2.1.10 | Hanpo2_15360 | -
r_4168: Probable metabolite transport protein YBR241C | D-fructose [cytoplasm] ⇌ D-fructose [vacuole] | several | - | Hanpo2_16292 or OLD_rhto_RHTO_00074 | -
r_1805: glucose transport, vacuolar | D-glucose [cytoplasm] ⇌ D-glucose [vacuole] | several | - | Hanpo2_16292 or OLD_rhto_RHTO_00074 | -
r_4235: ATP:D-glucose 6-phosphotransferase | ATP + D-glucose → ADP + D-glucose 6-phosphate | cytoplasm | 2.7.1.1 | Hanpo2_51058 or Hanpo2_99403 | -
r_4318: Isomaltose 6-alpha-D-glucanohydrolase | H2O + Isomaltose ⇌ D-glucose + alpha-D-Glucose | cytoplasm | 3.2.1.10 | Hanpo2_15360 | -
r_4319: Dextrin 6-alpha-D-glucanohydrolase | 2 H2O + Dextrin ⇌ 2 D-glucose | cytoplasm | 3.2.1.10 | Hanpo2_15360 | -
r_4338: Oligo-1,6-glucosidase IMA2 (EC 3.2.1.10) (Alpha-glucosidase) (Isomaltase 2) | H2O + Starch ⇌ 2 alpha-D-Glucose | cytoplasm | 3.2.1.10 | Hanpo2_15360 | -
r_4326: thiosulfate:cyanide sulfurtranserase | hydrogen cyanide + thiosulfate ⇌ H+ + sulphite + thiocyanate | mitochondrion | 2.8.1.1, 2.8.1.- | Hanpo2_6244 | -
r_4327: Magnesium transporter MRS2, mitochondrial (RNA-splicing protein MRS2) | Mg(2+) [cytoplasm] ⇌ Mg(2+) [mitochondrion] | several | - | Hanpo2_101135 or Hanpo2_83529 or OLD_rhto_RHTO_02485 | -
r_4331: [1,4-(N-Acetyl-beta-D-glucosaminyl)]n glycanohydrolase | chitin + H2O ⇌ N-Acetyl-D-glucosamine | cytoplasm | 3.2.1.14 | Hanpo2_17153 | -
r_4332: Protein PNS1 (pH nine-sensitive protein 1) | choline [cytoplasm] ⇌ choline [extracellular] | several | - | Hanpo2_40273 or Hanpo2_46514 | -
r_4333: Polyphosphate phosphohydrolase | H2O + polyphosphate ⇌ H+ + 2 phosphate | cytoplasm | 3.6.1.10, 3.6.1.-, 3.6.1.11 | Hanpo2_17427 | -
r_4334: Copper-transporting ATPase (EC 3.6.3.54) (Cu(2+)-ATPase) | ATP [cytoplasm] + H2O [cytoplasm] + Cu2(+) [cytoplasm] → ADP [cytoplasm] + H+ [cytoplasm] + phosphate [cytoplasm] + Cu2(+) [Golgi] | several | 3.6.3.54 | Hanpo2_17125 | -
r_4335: Endopolyphosphatase (EC 3.6.1.10) (Deoxyadenosine triphosphate phosphohydrolase) (dATP phosphohydrolase) (EC 3.6.1.-) (Exopolyphosphatase) (EC 3.6.1.11) (Phosphate metabolism protein 5) | dATP + H2O → dADP + H+ + phosphate | cytoplasm | 3.6.1.10, 3.6.1.-, 3.6.1.11 | Hanpo2_17427 | -
r_4337: Iron-sulfur clusters transporter ATM1, mitochondrial | ATP [mitochondrion] + H2O [mitochondrion] + porphyrin [mitochondrion] ⇌ ADP [mitochondrion] + H+ [mitochondrion] + phosphate [mitochondrion] + porphyrin [cytoplasm] | several | - | Hanpo2_81796 | -
r_4391: Methanol diffusion | methanol [cytoplasm] ⇌ methanol [extracellular] | several | - | - | -
r_4403: Triphosphate phosphohydrolase | H2O + triphosphate → diphosphate + phosphate | cytoplasm | 3.6.1.25 | Hanpo2_17427 | -
r_4435: glycerol-1-phosphate phosphohydrolase | H2O + glycerol 1-phosphate → glycerol + phosphate | cytoplasm | - | Hanpo2_91928 | -
t_0109: DGPP phosphatase (1-16:0, 2-18:2), vacuolar membrane | 1,2-diacylglycerol 3-diphosphate (1-16:0, 2-18:2) + H2O → phosphatidate (1-16:0, 2-18:2) + phosphate + H+ | vacuolar membrane | - | Hanpo2_103253 | -
t_0111: DGPP phosphatase (1-18:0, 2-18:2), vacuolar membrane | 1,2-diacylglycerol 3-diphosphate (1-18:0, 2-18:2) + H2O → phosphatidate (1-18:0, 2-18:2) + phosphate + H+ | vacuolar membrane | - | Hanpo2_103253 | -
t_0113: DGPP phosphatase (1-18:1, 2-18:2), vacuolar membrane | 1,2-diacylglycerol 3-diphosphate (1-18:1, 2-18:2) + H2O → phosphatidate (1-18:1, 2-18:2) + phosphate + H+ | vacuolar membrane | - | Hanpo2_103253 | -
t_0288: PI 3-P phosphatase (1-16:0, 2-18:2), cytoplasm | 1-phosphatidyl-1D-myo-inositol 3-phosphate (1-16:0, 2-18:2) + H2O → 1-phosphatidyl-1D-myo-inositol (1-16:0, 2-18:2) + phosphate | cytoplasm | - | Hanpo2_92152 or Hanpo2_94126 | -
t_0290: PI 3-P phosphatase (1-18:0, 2-18:2), cytoplasm | 1-phosphatidyl-1D-myo-inositol 3-phosphate (1-18:0, 2-18:2) + H2O → 1-phosphatidyl-1D-myo-inositol (1-18:0, 2-18:2) + phosphate | cytoplasm | - | Hanpo2_92152 or Hanpo2_94126 | -
t_0292: PI 3-P phosphatase (1-18:1, 2-18:2), cytoplasm | 1-phosphatidyl-1D-myo-inositol 3-phosphate (1-18:1, 2-18:2) + H2O → 1-phosphatidyl-1D-myo-inositol (1-18:1, 2-18:2) + phosphate | cytoplasm | - | Hanpo2_92152 or Hanpo2_94126 | -
t_0336: PI 4-P phosphatase (1-16:0, 2-18:2), Golgi membrane | 1-phosphatidyl-1D-myo-inositol 4-phosphate (1-16:0, 2-18:2) + H2O → 1-phosphatidyl-1D-myo-inositol (1-16:0, 2-18:2) + phosphate | Golgi membrane | - | Hanpo2_82309 | -
t_0338: PI 4-P phosphatase (1-18:0, 2-18:2), Golgi membrane | 1-phosphatidyl-1D-myo-inositol 4-phosphate (1-18:0, 2-18:2) + H2O → 1-phosphatidyl-1D-myo-inositol (1-18:0, 2-18:2) + phosphate | Golgi membrane | - | Hanpo2_82309 | -
t_0340: PI 4-P phosphatase (1-18:1, 2-18:2), Golgi membrane | 1-phosphatidyl-1D-myo-inositol 4-phosphate (1-18:1, 2-18:2) + H2O → 1-phosphatidyl-1D-myo-inositol (1-18:1, 2-18:2) + phosphate | Golgi membrane | - | Hanpo2_82309 | -
t_0399: fatty-acid--CoA ligase (palmitate), lipid particle | CoA + ATP + palmitate ⇌ diphosphate + AMP + palmitoyl-CoA | lipid particle | - | Hanpo2_15190 | -
r_2316: glycerol-3-phosphate acyltransferase (16:0), lipid particle | glycerol 3-phosphate + palmitoyl-CoA → CoA + 1-acyl-sn-glycerol 3-phosphate (16:0) | lipid particle | - | Hanpo2_16530 | -
t_0400: fatty-acid--CoA ligase (stearate), lipid particle | CoA + ATP + stearate ⇌ diphosphate + AMP + stearoyl-CoA | lipid particle | - | Hanpo2_15190 | -
r_2318: glycerol-3-phosphate acyltransferase (18:0), lipid particle | glycerol 3-phosphate + stearoyl-CoA → CoA + 1-acyl-sn-glycerol 3-phosphate (18:0) | lipid particle | - | Hanpo2_16530 | -
t_0403: fatty-acid--CoA ligase (palmitate), peroxisome | palmitate + ATP + CoA ⇌ AMP + diphosphate + palmitoyl-CoA | peroxisome | - | Hanpo2_15190 | -
t_0404: fatty-acid--CoA ligase (stearate), peroxisome | stearate + ATP + CoA ⇌ AMP + diphosphate + stearoyl-CoA | peroxisome | - | Hanpo2_15190 | -
t_0405: fatty-acid--CoA ligase (oleate), peroxisome | oleate + ATP + CoA ⇌ AMP + diphosphate + oleoyl-CoA | peroxisome | - | Hanpo2_15190 | -
t_0406: fatty-acid--CoA ligase (linoleate), peroxisome | linoleate + ATP + CoA ⇌ linoleoyl-CoA + AMP + diphosphate | peroxisome | - | Hanpo2_15190 | -
t_0479: 1-phosphatidyl-1D-myo-inositol 4,5-bisphosphate (1-16:0, 2-18:1) transport, cytoplasm-endoplasmic reticulum membrane | 1-phosphatidyl-1D-myo-inositol 4,5-bisphosphate (1-16:0, 2-18:1) [cytoplasm] ⇌ 1-phosphatidyl-1D-myo-inositol 4,5-bisphosphate (1-16:0, 2-18:1) [endoplasmic reticulum membrane] | several | - | - | -
t_0480: 1-phosphatidyl-1D-myo-inositol 4,5-bisphosphate (1-16:0, 2-18:2) transport, cytoplasm-endoplasmic reticulum membrane | 1-phosphatidyl-1D-myo-inositol 4,5-bisphosphate (1-16:0, 2-18:2) [cytoplasm] ⇌ 1-phosphatidyl-1D-myo-inositol 4,5-bisphosphate (1-16:0, 2-18:2) [endoplasmic reticulum membrane] | several | - | - | -
t_0481: 1-phosphatidyl-1D-myo-inositol 4,5-bisphosphate (1-18:0, 2-18:1) transport, cytoplasm-endoplasmic reticulum membrane | 1-phosphatidyl-1D-myo-inositol 4,5-bisphosphate (1-18:0, 2-18:1) [cytoplasm] ⇌ 1-phosphatidyl-1D-myo-inositol 4,5-bisphosphate (1-18:0, 2-18:1) [endoplasmic reticulum membrane] | several | - | - | -
t_0482: 1-phosphatidyl-1D-myo-inositol 4,5-bisphosphate (1-18:0, 2-18:2) transport, cytoplasm-endoplasmic reticulum membrane | 1-phosphatidyl-1D-myo-inositol 4,5-bisphosphate (1-18:0, 2-18:2) [cytoplasm] ⇌ 1-phosphatidyl-1D-myo-inositol 4,5-bisphosphate (1-18:0, 2-18:2) [endoplasmic reticulum membrane] | several | - | - | -
t_0483: 1-phosphatidyl-1D-myo-inositol 4,5-bisphosphate (1-18:1, 2-18:1) transport, cytoplasm-endoplasmic reticulum membrane | 1-phosphatidyl-1D-myo-inositol 4,5-bisphosphate (1-18:1, 2-18:1) [cytoplasm] ⇌ 1-phosphatidyl-1D-myo-inositol 4,5-bisphosphate (1-18:1, 2-18:1) [endoplasmic reticulum membrane] | several | - | - | -
t_0484: 1-phosphatidyl-1D-myo-inositol 4,5-bisphosphate (1-18:1, 2-18:2) transport, cytoplasm-endoplasmic reticulum membrane | 1-phosphatidyl-1D-myo-inositol 4,5-bisphosphate (1-18:1, 2-18:2) [cytoplasm] ⇌ 1-phosphatidyl-1D-myo-inositol 4,5-bisphosphate (1-18:1, 2-18:2) [endoplasmic reticulum membrane] | several | - | - | -
r_0331: deoxyhypusine synthase, cytosolic/mitochondrial | H2O [cytoplasm] + spermidine [cytoplasm] + ubiquinone-6 [mitochondrion] → 4-aminobutanal [cytoplasm] + trimethylenediamine [cytoplasm] + ubiquinol-6 [mitochondrion] | several | 2.5.1.46 | Hanpo2_15208 | -
r_4293: 4-aminobutanal:NAD+ 1-oxidoreductase; 4-aminobutyraldehyde:NAD+ oxidoreductase | 4-aminobutanal + H2O + NAD → gamma-aminobutyrate + 2 H+ + NADH | cytoplasm | 1.2.1.3 | Hanpo2_98060 | -
r_1250: putrescine excretion | putrescine [cytoplasm] → putrescine [extracellular] | several | - | Hanpo2_43491 | 15668236 Closed in the default model.
r_1251: putrescine transport | H+ [cytoplasm] + putrescine [extracellular] ⇌ H+ [extracellular] + putrescine [cytoplasm] | several | - | Hanpo2_16711 or Hanpo2_16818 or Hanpo2_17539 or OLD_rhto_RHTO_02184 | 9920864
r_1252: putrescine transport | H+ [vacuole] + putrescine [cytoplasm] ⇌ H+ [cytoplasm] + putrescine [vacuole] | several | - | Hanpo2_16711 or Hanpo2_16818 or Hanpo2_17539 or OLD_rhto_RHTO_02184 | 11171066
r_1259: spermidine excretion | spermidine [cytoplasm] → spermidine [extracellular] | several | - | Hanpo2_43491 | 15668236 Closed in the default model.
r_1260: spermidine transport | H+ [cytoplasm] + spermidine [extracellular] ⇌ H+ [extracellular] + spermidine [cytoplasm] | several | - | Hanpo2_13497 or Hanpo2_15509 or Hanpo2_15786 or Hanpo2_15788 or Hanpo2_15856 or Hanpo2_16385 or Hanpo2_16486 or Hanpo2_16672 or Hanpo2_16711 or Hanpo2_16818 or Hanpo2_17159 or Hanpo2_17305 or Hanpo2_17539 or Hanpo2_46928 or Hanpo2_52178 or Hanpo2_78322 or Hanpo2_94404 or Hanpo2_97839 or OLD_rhto_RHTO_02184 | 17218313, 9920864
r_1261: spermidine transport | H+ [vacuole] + spermidine [cytoplasm] ⇌ H+ [cytoplasm] + spermidine [vacuole] | several | - | Hanpo2_16711 or Hanpo2_16818 or Hanpo2_17539 or OLD_rhto_RHTO_02184 | 11171066
r_2880: PI 3-P 5-kinase (1-16:0, 2-18:1), vacuolar membrane | ATP + 1-phosphatidyl-1D-myo-inositol 3-phosphate (1-16:0, 2-18:1) → H+ + ADP + 1-phosphatidyl-1D-myo-inositol 3,5-bisphosphate (1-16:0, 2-18:1) | vacuolar membrane | - | Hanpo2_14446 | -
r_3220: PI 3,5-P2 phosphatase (1-16:0, 2-18:1), vacuolar membrane | H2O + 1-phosphatidyl-1D-myo-inositol 3,5-bisphosphate (1-16:0, 2-18:1) → phosphate + 1-phosphatidyl-1D-myo-inositol 3-phosphate (1-16:0, 2-18:1) | vacuolar membrane | - | (Hanpo2_93121 and Hanpo2_36630) or Hanpo2_51709 | -
r_3945: 1-phosphatidyl-1D-myo-inositol 3-phosphate (1-16:0, 2-18:1) transport, vacuolar membrane-Golgi membrane | 1-phosphatidyl-1D-myo-inositol 3-phosphate (1-16:0, 2-18:1) [vacuolar membrane] ⇌ 1-phosphatidyl-1D-myo-inositol 3-phosphate (1-16:0, 2-18:1) [Golgi membrane] | several | - | - | -
r_3140: PI 3-P phosphatase (1-16:0, 2-18:1), Golgi membrane | H2O + 1-phosphatidyl-1D-myo-inositol 3-phosphate (1-16:0, 2-18:1) → phosphate + 1-phosphatidyl-1D-myo-inositol (1-16:0, 2-18:1) | Golgi membrane | - | Hanpo2_82309 | -
t_0461: 1-phosphatidyl-1D-myo-inositol 3-phosphate (1-16:0, 2-18:1) transport, vacuolar membrane-endoplasmic reticulum membrane | 1-phosphatidyl-1D-myo-inositol 3-phosphate (1-16:0, 2-18:1) [vacuolar membrane] ⇌ 1-phosphatidyl-1D-myo-inositol 3-phosphate (1-16:0, 2-18:1) [endoplasmic reticulum membrane] | several | - | - | -
t_0293: PI 3-P phosphatase (1-16:0, 2-18:1), endoplasmic reticulum membrane | H2O + 1-phosphatidyl-1D-myo-inositol 3-phosphate (1-16:0, 2-18:1) → phosphate + 1-phosphatidyl-1D-myo-inositol (1-16:0, 2-18:1) | endoplasmic reticulum membrane | - | Hanpo2_82309 | -
r_3658: 1-phosphatidyl-1D-myo-inositol 3,5-bisphosphate (1-16:0, 2-18:1) transport, vacuolar membrane-cytoplasm | 1-phosphatidyl-1D-myo-inositol 3,5-bisphosphate (1-16:0, 2-18:1) [vacuolar membrane] ⇌ 1-phosphatidyl-1D-myo-inositol 3,5-bisphosphate (1-16:0, 2-18:1) [cytoplasm] | several | - | - | -
r_3953: 1-phosphatidyl-1D-myo-inositol 3,5-bisphosphate (1-16:0, 2-18:1) transport, vacuolar membrane-cell envelope | 1-phosphatidyl-1D-myo-inositol 3,5-bisphosphate (1-16:0, 2-18:1) [vacuolar membrane] ⇌ 1-phosphatidyl-1D-myo-inositol 3,5-bisphosphate (1-16:0, 2-18:1) [cell envelope] | several | - | - | -
r_3180: PI 3,5-P2 phosphatase (1-16:0, 2-18:1), cell envelope | H2O + 1-phosphatidyl-1D-myo-inositol 3,5-bisphosphate (1-16:0, 2-18:1) → phosphate + 1-phosphatidyl-1D-myo-inositol 3-phosphate (1-16:0, 2-18:1) | cell envelope | - | Hanpo2_92152 | -
r_3116: PI 3-P phosphatase (1-16:0, 2-18:1), cell envelope | H2O + 1-phosphatidyl-1D-myo-inositol 3-phosphate (1-16:0, 2-18:1) → 1-phosphatidyl-1D-myo-inositol (1-16:0, 2-18:1) + phosphate | cell envelope | - | Hanpo2_92152 | -
r_2882: PI 3-P 5-kinase (1-18:0, 2-18:1), vacuolar membrane | ATP + 1-phosphatidyl-1D-myo-inositol 3-phosphate (1-18:0, 2-18:1) → H+ + ADP + 1-phosphatidyl-1D-myo-inositol 3,5-bisphosphate (1-18:0, 2-18:1) | vacuolar membrane | - | Hanpo2_14446 | -
r_3222: PI 3,5-P2 phosphatase (1-18:0, 2-18:1), vacuolar membrane | H2O + 1-phosphatidyl-1D-myo-inositol 3,5-bisphosphate (1-18:0, 2-18:1) → phosphate + 1-phosphatidyl-1D-myo-inositol 3-phosphate (1-18:0, 2-18:1) | vacuolar membrane | - | (Hanpo2_93121 and Hanpo2_36630) or Hanpo2_51709 | -
r_3947: 1-phosphatidyl-1D-myo-inositol 3-phosphate (1-18:0, 2-18:1) transport, vacuolar membrane-Golgi membrane | 1-phosphatidyl-1D-myo-inositol 3-phosphate (1-18:0, 2-18:1) [vacuolar membrane] ⇌ 1-phosphatidyl-1D-myo-inositol 3-phosphate (1-18:0, 2-18:1) [Golgi membrane] | several | - | - | -
r_3142: PI 3-P phosphatase (1-18:0, 2-18:1), Golgi membrane | H2O + 1-phosphatidyl-1D-myo-inositol 3-phosphate (1-18:0, 2-18:1) → phosphate + 1-phosphatidyl-1D-myo-inositol (1-18:0, 2-18:1) | Golgi membrane | - | Hanpo2_82309 | -
t_0463: 1-phosphatidyl-1D-myo-inositol 3-phosphate (1-18:0, 2-18:1) transport, vacuolar membrane-endoplasmic reticulum membrane | 1-phosphatidyl-1D-myo-inositol 3-phosphate (1-18:0, 2-18:1) [vacuolar membrane] ⇌ 1-phosphatidyl-1D-myo-inositol 3-phosphate (1-18:0, 2-18:1) [endoplasmic reticulum membrane] | several | - | - | -
t_0295: PI 3-P phosphatase (1-18:0, 2-18:1), endoplasmic reticulum membrane | H2O + 1-phosphatidyl-1D-myo-inositol 3-phosphate (1-18:0, 2-18:1) → phosphate + 1-phosphatidyl-1D-myo-inositol (1-18:0, 2-18:1) | endoplasmic reticulum membrane | - | Hanpo2_82309 | -
r_3660: 1-phosphatidyl-1D-myo-inositol 3,5-bisphosphate (1-18:0, 2-18:1) transport, vacuolar membrane-cytoplasm | 1-phosphatidyl-1D-myo-inositol 3,5-bisphosphate (1-18:0, 2-18:1) [vacuolar membrane] ⇌ 1-phosphatidyl-1D-myo-inositol 3,5-bisphosphate (1-18:0, 2-18:1) [cytoplasm] | several | - | - | -
r_3955: 1-phosphatidyl-1D-myo-inositol 3,5-bisphosphate (1-18:0, 2-18:1) transport, vacuolar membrane-cell envelope | 1-phosphatidyl-1D-myo-inositol 3,5-bisphosphate (1-18:0, 2-18:1) [vacuolar membrane] ⇌ 1-phosphatidyl-1D-myo-inositol 3,5-bisphosphate (1-18:0, 2-18:1) [cell envelope] | several | - | - | -
r_3182: PI 3,5-P2 phosphatase (1-18:0, 2-18:1), cell envelope | H2O + 1-phosphatidyl-1D-myo-inositol 3,5-bisphosphate (1-18:0, 2-18:1) → phosphate + 1-phosphatidyl-1D-myo-inositol 3-phosphate (1-18:0, 2-18:1) | cell envelope | - | Hanpo2_92152 | -
r_3118: PI 3-P phosphatase (1-18:0, 2-18:1), cell envelope | H2O + 1-phosphatidyl-1D-myo-inositol 3-phosphate (1-18:0, 2-18:1) → 1-phosphatidyl-1D-myo-inositol (1-18:0, 2-18:1) + phosphate | cell envelope | - | Hanpo2_92152 | -
r_2883: PI 3-P 5-kinase (1-18:1, 2-18:1), vacuolar membrane | ATP + 1-phosphatidyl-1D-myo-inositol 3-phosphate (1-18:1, 2-18:1) → H+ + ADP + 1-phosphatidyl-1D-myo-inositol 3,5-bisphosphate (1-18:1, 2-18:1) | vacuolar membrane | - | Hanpo2_14446 | -
r_3223: PI 3,5-P2 phosphatase (1-18:1, 2-18:1), vacuolar membrane | H2O + 1-phosphatidyl-1D-myo-inositol 3,5-bisphosphate (1-18:1, 2-18:1) → phosphate + 1-phosphatidyl-1D-myo-inositol 3-phosphate (1-18:1, 2-18:1) | vacuolar membrane | - | (Hanpo2_93121 and Hanpo2_36630) or Hanpo2_51709 | -
r_3948: 1-phosphatidyl-1D-myo-inositol 3-phosphate (1-18:1, 2-18:1) transport, vacuolar membrane-Golgi membrane | 1-phosphatidyl-1D-myo-inositol 3-phosphate (1-18:1, 2-18:1) [vacuolar membrane] ⇌ 1-phosphatidyl-1D-myo-inositol 3-phosphate (1-18:1, 2-18:1) [Golgi membrane] | several | - | - | -
r_3143: PI 3-P phosphatase (1-18:1, 2-18:1), Golgi membrane | H2O + 1-phosphatidyl-1D-myo-inositol 3-phosphate (1-18:1, 2-18:1) → phosphate + 1-phosphatidyl-1D-myo-inositol (1-18:1, 2-18:1) | Golgi membrane | - | Hanpo2_82309 | -
t_0465: 1-phosphatidyl-1D-myo-inositol 3-phosphate (1-18:1, 2-18:1) transport, vacuolar membrane-endoplasmic reticulum membrane | 1-phosphatidyl-1D-myo-inositol 3-phosphate (1-18:1, 2-18:1) [vacuolar membrane] ⇌ 1-phosphatidyl-1D-myo-inositol 3-phosphate (1-18:1, 2-18:1) [endoplasmic reticulum membrane] | several | - | - | -
t_0297: PI 3-P phosphatase (1-18:1, 2-18:1), endoplasmic reticulum membrane | H2O + 1-phosphatidyl-1D-myo-inositol 3-phosphate (1-18:1, 2-18:1) → phosphate + 1-phosphatidyl-1D-myo-inositol (1-18:1, 2-18:1) | endoplasmic reticulum membrane | - | Hanpo2_82309 | -
r_3661: 1-phosphatidyl-1D-myo-inositol 3,5-bisphosphate (1-18:1, 2-18:1) transport, vacuolar membrane-cytoplasm | 1-phosphatidyl-1D-myo-inositol 3,5-bisphosphate (1-18:1, 2-18:1) [vacuolar membrane] ⇌ 1-phosphatidyl-1D-myo-inositol 3,5-bisphosphate (1-18:1, 2-18:1) [cytoplasm] | several | - | - | -
r_3956: 1-phosphatidyl-1D-myo-inositol 3,5-bisphosphate (1-18:1, 2-18:1) transport, vacuolar membrane-cell envelope | 1-phosphatidyl-1D-myo-inositol 3,5-bisphosphate (1-18:1, 2-18:1) [vacuolar membrane] ⇌ 1-phosphatidyl-1D-myo-inositol 3,5-bisphosphate (1-18:1, 2-18:1) [cell envelope] | several | - | - | -
r_3183: PI 3,5-P2 phosphatase (1-18:1, 2-18:1), cell envelope | H2O + 1-phosphatidyl-1D-myo-inositol 3,5-bisphosphate (1-18:1, 2-18:1) → phosphate + 1-phosphatidyl-1D-myo-inositol 3-phosphate (1-18:1, 2-18:1) | cell envelope | - | Hanpo2_92152 | -
r_3119: PI 3-P phosphatase (1-18:1, 2-18:1), cell envelope | H2O + 1-phosphatidyl-1D-myo-inositol 3-phosphate (1-18:1, 2-18:1) → 1-phosphatidyl-1D-myo-inositol (1-18:1, 2-18:1) + phosphate | cell envelope | - | Hanpo2_92152 | -
t_0264: PI 3,5-P2 phosphatase (1-16:0, 2-18:2), cell envelope | 1-phosphatidyl-1D-myo-inositol 3,5-bisphosphate (1-16:0, 2-18:2) + H2O → 1-phosphatidyl-1D-myo-inositol 3-phosphate (1-16:0, 2-18:2) + phosphate | cell envelope | - | Hanpo2_92152 | -
t_0282: PI 3-P phosphatase (1-16:0, 2-18:2), cell envelope | 1-phosphatidyl-1D-myo-inositol 3-phosphate (1-16:0, 2-18:2) + H2O → 1-phosphatidyl-1D-myo-inositol (1-16:0, 2-18:2) + phosphate | cell envelope | - | Hanpo2_92152 | -
t_0266: PI 3,5-P2 phosphatase (1-18:0, 2-18:2), cell envelope | 1-phosphatidyl-1D-myo-inositol 3,5-bisphosphate (1-18:0, 2-18:2) + H2O → 1-phosphatidyl-1D-myo-inositol 3-phosphate (1-18:0, 2-18:2) + phosphate | cell envelope | - | Hanpo2_92152 | -
t_0284: PI 3-P phosphatase (1-18:0, 2-18:2), cell envelope | 1-phosphatidyl-1D-myo-inositol 3-phosphate (1-18:0, 2-18:2) + H2O → 1-phosphatidyl-1D-myo-inositol (1-18:0, 2-18:2) + phosphate | cell envelope | - | Hanpo2_92152 | -
t_0268: PI 3,5-P2 phosphatase (1-18:1, 2-18:2), cell envelope | 1-phosphatidyl-1D-myo-inositol 3,5-bisphosphate (1-18:1, 2-18:2) + H2O → 1-phosphatidyl-1D-myo-inositol 3-phosphate (1-18:1, 2-18:2) + phosphate | cell envelope | - | Hanpo2_92152 | -
t_0286: PI 3-P phosphatase (1-18:1, 2-18:2), cell envelope | 1-phosphatidyl-1D-myo-inositol 3-phosphate (1-18:1, 2-18:2) + H2O → 1-phosphatidyl-1D-myo-inositol (1-18:1, 2-18:2) + phosphate | cell envelope | - | Hanpo2_92152 | -
t_0270: PI 3,5-P2 phosphatase (1-16:0, 2-18:2), vacuolar membrane | 1-phosphatidyl-1D-myo-inositol 3,5-bisphosphate (1-16:0, 2-18:2) + H2O → 1-phosphatidyl-1D-myo-inositol 3-phosphate (1-16:0, 2-18:2) + phosphate | vacuolar membrane | - | (Hanpo2_93121 and Hanpo2_36630) or Hanpo2_51709 | -
t_0276: PI 3-P 5-kinase (1-16:0, 2-18:2), vacuolar membrane | 1-phosphatidyl-1D-myo-inositol 3-phosphate (1-16:0, 2-18:2) + ATP → 1-phosphatidyl-1D-myo-inositol 3,5-bisphosphate (1-16:0, 2-18:2) + H+ + ADP | vacuolar membrane | - | Hanpo2_14446 | -
t_0450: 1-phosphatidyl-1D-myo-inositol 3,5-bisphosphate (1-16:0, 2-18:2) transport, vacuolar membrane-cytoplasm | 1-phosphatidyl-1D-myo-inositol 3,5-bisphosphate (1-16:0, 2-18:2) [vacuolar membrane] ⇌ 1-phosphatidyl-1D-myo-inositol 3,5-bisphosphate (1-16:0, 2-18:2) [cytoplasm] | several | - | - | -
t_0456: 1-phosphatidyl-1D-myo-inositol 3,5-bisphosphate (1-16:0, 2-18:2) transport, vacuolar membrane-cell envelope | 1-phosphatidyl-1D-myo-inositol 3,5-bisphosphate (1-16:0, 2-18:2) [vacuolar membrane] ⇌ 1-phosphatidyl-1D-myo-inositol 3,5-bisphosphate (1-16:0, 2-18:2) [cell envelope] | several | - | - | -
t_0462: 1-phosphatidyl-1D-myo-inositol 3-phosphate (1-16:0, 2-18:2) transport, vacuolar membrane-endoplasmic reticulum membrane | 1-phosphatidyl-1D-myo-inositol 3-phosphate (1-16:0, 2-18:2) [vacuolar membrane] ⇌ 1-phosphatidyl-1D-myo-inositol 3-phosphate (1-16:0, 2-18:2) [endoplasmic reticulum membrane] | several | - | - | -
t_0294: PI 3-P phosphatase (1-16:0, 2-18:2), endoplasmic reticulum membrane | 1-phosphatidyl-1D-myo-inositol 3-phosphate (1-16:0, 2-18:2) + H2O → 1-phosphatidyl-1D-myo-inositol (1-16:0, 2-18:2) + phosphate | endoplasmic reticulum membrane | - | Hanpo2_82309 | -
t_0468: 1-phosphatidyl-1D-myo-inositol 3-phosphate (1-16:0, 2-18:2) transport, vacuolar membrane-Golgi membrane | 1-phosphatidyl-1D-myo-inositol 3-phosphate (1-16:0, 2-18:2) [vacuolar membrane] ⇌ 1-phosphatidyl-1D-myo-inositol 3-phosphate (1-16:0, 2-18:2) [Golgi membrane] | several | - | - | -
t_0300: PI 3-P phosphatase (1-16:0, 2-18:2), Golgi membrane | 1-phosphatidyl-1D-myo-inositol 3-phosphate (1-16:0, 2-18:2) + H2O → 1-phosphatidyl-1D-myo-inositol (1-16:0, 2-18:2) + phosphate | Golgi membrane | - | Hanpo2_82309 | -
t_0272: PI 3,5-P2 phosphatase (1-18:0, 2-18:2), vacuolar membrane | 1-phosphatidyl-1D-myo-inositol 3,5-bisphosphate (1-18:0, 2-18:2) + H2O → 1-phosphatidyl-1D-myo-inositol 3-phosphate (1-18:0, 2-18:2) + phosphate | vacuolar membrane | - | (Hanpo2_93121 and Hanpo2_36630) or Hanpo2_51709 | -
t_0278: PI 3-P 5-kinase (1-18:0, 2-18:2), vacuolar membrane | 1-phosphatidyl-1D-myo-inositol 3-phosphate (1-18:0, 2-18:2) + ATP → 1-phosphatidyl-1D-myo-inositol 3,5-bisphosphate (1-18:0, 2-18:2) + H+ + ADP | vacuolar membrane | - | Hanpo2_14446 | -
t_0452: 1-phosphatidyl-1D-myo-inositol 3,5-bisphosphate (1-18:0, 2-18:2) transport, vacuolar membrane-cytoplasm | 1-phosphatidyl-1D-myo-inositol 3,5-bisphosphate (1-18:0, 2-18:2) [vacuolar membrane] ⇌ 1-phosphatidyl-1D-myo-inositol 3,5-bisphosphate (1-18:0, 2-18:2) [cytoplasm] | several | - | - | -
t_0458: 1-phosphatidyl-1D-myo-inositol 3,5-bisphosphate (1-18:0, 2-18:2) transport, vacuolar membrane-cell envelope | 1-phosphatidyl-1D-myo-inositol 3,5-bisphosphate (1-18:0, 2-18:2) [vacuolar membrane] ⇌ 1-phosphatidyl-1D-myo-inositol 3,5-bisphosphate (1-18:0, 2-18:2) [cell envelope] | several | - | - | -
t_0464: 1-phosphatidyl-1D-myo-inositol 3-phosphate (1-18:0, 2-18:2) transport, vacuolar membrane-endoplasmic reticulum membrane | 1-phosphatidyl-1D-myo-inositol 3-phosphate (1-18:0, 2-18:2) [vacuolar membrane] ⇌ 1-phosphatidyl-1D-myo-inositol 3-phosphate (1-18:0, 2-18:2) [endoplasmic reticulum membrane] | several | - | - | -
t_0296: PI 3-P phosphatase (1-18:0, 2-18:2), endoplasmic reticulum membrane | 1-phosphatidyl-1D-myo-inositol 3-phosphate (1-18:0, 2-18:2) + H2O → 1-phosphatidyl-1D-myo-inositol (1-18:0, 2-18:2) + phosphate | endoplasmic reticulum membrane | - | Hanpo2_82309 | -
t_0470: 1-phosphatidyl-1D-myo-inositol 3-phosphate (1-18:0, 2-18:2) transport, vacuolar membrane-Golgi membrane | 1-phosphatidyl-1D-myo-inositol 3-phosphate (1-18:0, 2-18:2) [vacuolar membrane] ⇌ 1-phosphatidyl-1D-myo-inositol 3-phosphate (1-18:0, 2-18:2) [Golgi membrane] | several | - | - | -
t_0302: PI 3-P phosphatase (1-18:0, 2-18:2), Golgi membrane | 1-phosphatidyl-1D-myo-inositol 3-phosphate (1-18:0, 2-18:2) + H2O → 1-phosphatidyl-1D-myo-inositol (1-18:0, 2-18:2) + phosphate | Golgi membrane | - | Hanpo2_82309 | -
t_0274: PI 3,5-P2 phosphatase (1-18:1, 2-18:2), vacuolar membrane | 1-phosphatidyl-1D-myo-inositol 3,5-bisphosphate (1-18:1, 2-18:2) + H2O → 1-phosphatidyl-1D-myo-inositol 3-phosphate (1-18:1, 2-18:2) + phosphate | vacuolar membrane | - | (Hanpo2_93121 and Hanpo2_36630) or Hanpo2_51709 | -
t_0280: PI 3-P 5-kinase (1-18:1, 2-18:2), vacuolar membrane | 1-phosphatidyl-1D-myo-inositol 3-phosphate (1-18:1, 2-18:2) + ATP → 1-phosphatidyl-1D-myo-inositol 3,5-bisphosphate (1-18:1, 2-18:2) + H+ + ADP | vacuolar membrane | - | Hanpo2_14446 | -
t_0454: 1-phosphatidyl-1D-myo-inositol 3,5-bisphosphate (1-18:1, 2-18:2) transport, vacuolar membrane-cytoplasm | 1-phosphatidyl-1D-myo-inositol 3,5-bisphosphate (1-18:1, 2-18:2) [vacuolar membrane] ⇌ 1-phosphatidyl-1D-myo-inositol 3,5-bisphosphate (1-18:1, 2-18:2) [cytoplasm] | several | - | - | -
t_0460: 1-phosphatidyl-1D-myo-inositol 3,5-bisphosphate (1-18:1, 2-18:2) transport, vacuolar membrane-cell envelope | 1-phosphatidyl-1D-myo-inositol 3,5-bisphosphate (1-18:1, 2-18:2) [vacuolar membrane] ⇌ 1-phosphatidyl-1D-myo-inositol 3,5-bisphosphate (1-18:1, 2-18:2) [cell envelope] | several | - | - | -
t_0466: 1-phosphatidyl-1D-myo-inositol 3-phosphate (1-18:1, 2-18:2) transport, vacuolar membrane-endoplasmic reticulum membrane | 1-phosphatidyl-1D-myo-inositol 3-phosphate (1-18:1, 2-18:2) [vacuolar membrane] ⇌ 1-phosphatidyl-1D-myo-inositol 3-phosphate (1-18:1, 2-18:2) [endoplasmic reticulum membrane] | several | - | - | -
t_0298: PI 3-P phosphatase (1-18:1, 2-18:2), endoplasmic reticulum membrane | 1-phosphatidyl-1D-myo-inositol 3-phosphate (1-18:1, 2-18:2) + H2O → 1-phosphatidyl-1D-myo-inositol (1-18:1, 2-18:2) + phosphate | endoplasmic reticulum membrane | - | Hanpo2_82309 | -
t_0472: 1-phosphatidyl-1D-myo-inositol 3-phosphate (1-18:1, 2-18:2) transport, vacuolar membrane-Golgi membrane | 1-phosphatidyl-1D-myo-inositol 3-phosphate (1-18:1, 2-18:2) [vacuolar membrane] ⇌ 1-phosphatidyl-1D-myo-inositol 3-phosphate (1-18:1, 2-18:2) [Golgi membrane] | several | - | - | -
t_0304: PI 3-P phosphatase (1-18:1, 2-18:2), Golgi membrane | 1-phosphatidyl-1D-myo-inositol 3-phosphate (1-18:1, 2-18:2) + H2O → 1-phosphatidyl-1D-myo-inositol (1-18:1, 2-18:2) + phosphate | Golgi membrane | - | Hanpo2_82309 | -